# MAPK3

Organism: Rattus norvegicus
Source: iPTMnet
Note: the organism is that of the substrates

Substrates (phosphorylation sites) (5):
- Canx (calnexin): S563 (UniProt); PMID 10393181
- Sh2b1 (SH2B adaptor protein 1): S96 (UniProt); PMID 10473609
- Eif4ebp1 (eukaryotic translation initiation factor 4E binding protein 1): S64 (UniProt); PMID 7939721
- Fos (Fos proto-oncogene, AP-1 transcription factor subunit): S362 (UniProt); S374 (UniProt); T325 (UniProt); T331 (UniProt); PMID 17223854
- Stmn1 (stathmin 1): S25 (UniProt); S38 (UniProt); PMID 22673903
